RPL41: pathway-derived functional interactions
Reactome functional interaction network. Organism: Homo sapiens.

RPL41 acts on [catalysis, same complex, shared input] EEF1A1.
RPL41 acts on [catalysis] EIF2S1, EIF2S2, EIF2S3.
RPL41 acts on and is acted on by [catalysis, same complex, shared input] FAU, RPL10, RPL10A, RPL11, RPL12, RPL13, RPL13A, RPL14, RPL15, RPL17, RPL18, RPL18A, RPL19, RPL21, RPL22, RPL23, RPL23A, RPL24, RPL26, RPL27, RPL27A, RPL28, RPL29, RPL3, RPL30, RPL31, RPL32, RPL34, RPL35, RPL35A, RPL36, RPL36A, RPL37, RPL37A, RPL38, RPL39, RPL4, RPL5, RPL6, RPL7, RPL7A, RPL8, RPL9, RPLP0, RPLP1, RPLP2, RPS10, RPS11, RPS12, RPS13, RPS14, RPS15, RPS15A, RPS16, RPS17, RPS18, RPS19, RPS2, RPS20, RPS21, RPS23, RPS24, RPS25, RPS26, RPS27, RPS27A, RPS28, RPS29, RPS3, RPS3A, RPS4X, RPS4Y1, RPS5, RPS6, RPS7, RPS8, RPS9, RPSA, UBA52.
RPL41 is acted on by [activation] DNAJC3, GRSF1.
RPL41 is acted on by [catalysis, same complex, shared input] SECISBP2.
RPL41 is acted on by [catalysis] SEC11A, SEC11C, SPCS1, SPCS2, SPCS3.
RPL41 is functionally linked, without direction, to [same complex, shared input] CASC3, DDOST, EEFSEC, EIF4A3, EIF4G1, EIF5B, ETF1, GSPT1, GSPT2, IMPACT, MAGOH, MAGOHB, NCBP1, NCBP2, PABPC1, PPP2CA, PPP2R1A, PPP2R2A, RBM8A, RNPS1, RPN1, RPN2, SEC61B, SEC61G, SMG1, SMG5, SMG6, SMG7, SMG8, SMG9, SRP14, SRP19, SRP54, SRP68, SRP72, SRP9, SRPRA, SRPRB, SSR1, SSR2, SSR3, SSR4, TRAM1, UPF1, UPF2, UPF3A, UPF3B.
RPL41 is functionally linked, without direction, to [same complex] EIF2AK4, GCN1.
RPL41 is functionally linked, without direction, to [shared input] DCP1A, EEF2, EIF1AX, PNRC2.